Left side:
- gentamicin X2 [gentamicin X2 cation (4+)]: CHEBI:195255; formula C19H42N4O10, charge 4; SMILES C[NH2+][C@@H]1[C@@H](O)[C@@H](O[C@@H]2[C@@H](O)[C@H](O[C@H]3O[C@H](CO)[C@@H](O)[C@H](O)[C@H]3[NH3+])[C@@H]([NH3+])C[C@H]2[NH3+])OC[C@]1(C)O
- methylcob(III)alamin [methylcobalamin]: CHEBI:28115; formula C63H91CoN13O14P, charge 0; SMILES CC1=C2N3[C@@H]4[C@H](CC(N)=O)[C@@]2(C)CCC(=O)NC[C@@H](C)OP(=O)([O-])O[C@H]2[C@@H](O)[C@H](O[C@@H]2CO)n2c[n+](c5cc(C)c(C)cc52)[Co-3]325(C)[N+]3=C1[C@@H](CCC(N)=O)C(C)(C)C3=CC1=[N+]2C(=C(C)C2=[N+]5[C@]4(C)[C@@](C)(CC(N)=O)[C@@H]2CCC(N)=O)[C@@](C)(CC(N)=O)[C@@H]1CCC(N)=O
- S-adenosyl-L-methionine [S-adenosyl-L-methionine zwitterion]: CHEBI:59789; formula C15H23N6O5S, charge 1; SMILES C[S+](CC[C@H]([NH3+])C(=O)[O-])C[C@H]1O[C@@H](n2cnc3c(N)ncnc32)[C@H](O)[C@@H]1O
Right side:
- geneticin [geneticin cation(4+)]: CHEBI:195256; formula C20H44N4O10, charge 4; SMILES C[NH2+][C@@H]1[C@@H](O)[C@@H](O[C@@H]2[C@@H](O)[C@H](O[C@H]3O[C@H](C(C)O)[C@@H](O)[C@H](O)[C@H]3[NH3+])[C@@H]([NH3+])C[C@H]2[NH3+])OC[C@]1(C)O
- cob(III)alamin: CHEBI:28911; formula C62H88CoN13O14P, charge 1; SMILES CC1=C2N3[C@@H]4[C@H](CC(N)=O)[C@@]2(C)CCC(=O)NC[C@@H](C)OP(=O)([O-])O[C@H]2[C@@H](O)[C@H](O[C@@H]2CO)n2c[n+](c5cc(C)c(C)cc52)[Co-2]325[N+]3=C1[C@@H](CCC(N)=O)C(C)(C)C3=CC1=[N+]2C(=C(C)C2=[N+]5[C@]4(C)[C@@](C)(CC(N)=O)[C@@H]2CCC(N)=O)[C@@](C)(CC(N)=O)[C@@H]1CCC(N)=O
- 5'-deoxyadenosine: CHEBI:17319; formula C10H13N5O3, charge 0; SMILES C[C@H]1O[C@@H](n2cnc3c(N)ncnc32)[C@H](O)[C@@H]1O
- L-methionine [L-methionine zwitterion]: CHEBI:57844; formula C5H11NO2S, charge 0; SMILES CSCC[C@H]([NH3+])C(=O)[O-]
Reaction SMILES (left to right): C[NH2+][C@@H]1[C@@H](O)[C@@H](O[C@@H]2[C@@H](O)[C@H](O[C@H]3O[C@H](CO)[C@@H](O)[C@H](O)[C@H]3[NH3+])[C@@H]([NH3+])C[C@H]2[NH3+])OC[C@]1(C)O.[H][C@]12[C@H](CC(N)=O)[C@@]3(C)CCC(=O)NC[C@@H](C)OP(=O)([O-])O[C@H]4[C@@H](O)[C@H](O[C@@H]4CO)N4/C=[N+](\C5=CC(C)=C(C)C=C54)[Co-3]456(C)N1C3=C(C)C1=[N+]4/C(=C\C3=[N+]5/C(=C(/C)C4=[N+]6[C@]2(C)[C@@](C)(CC(N)=O)[C@@H]4CCC(N)=O)[C@@](C)(CC(N)=O)[C@@H]3CCC(N)=O)C(C)(C)[C@@H]1CCC(N)=O.C[S+](CC[C@H]([NH3+])C(=O)[O-])C[C@H]1O[C@@H](N2C=NC3=C2N=CN=C3N)[C@H](O)[C@@H]1O>>C[NH2+][C@@H]1[C@@H](O)[C@@H](O[C@@H]2[C@@H](O)[C@H](O[C@H]3O[C@H](C(C)O)[C@@H](O)[C@H](O)[C@H]3[NH3+])[C@@H]([NH3+])C[C@H]2[NH3+])OC[C@]1(C)O.[H][C@]12[C@H](CC(N)=O)[C@@]3(C)CCC(=O)NC[C@@H](C)OP(=O)([O-])O[C@H]4[C@@H](O)[C@H](O[C@@H]4CO)N4/C=[N+](\C5=CC(C)=C(C)C=C54)[Co-2]456N1/C3=C(/C)C1=[N+]4/C(=C\C3=[N+]5/C(=C(/C)C4=[N+]6[C@]2(C)[C@@](C)(CC(N)=O)[C@@H]4CCC(N)=O)[C@@](C)(CC(N)=O)[C@@H]3CCC(N)=O)C(C)(C)[C@@H]1CCC(N)=O.C[C@H]1O[C@@H](N2C=NC3=C(N)N=CN=C32)[C@H](O)[C@@H]1O.CSCC[C@H]([NH3+])C(=O)[O-]
Status: approved, chemically balanced.

Literature: PMID:29091410, PMID:35644181, PMID:23679096

These participants make up RHEA:77223: gentamicin X2 + methylcob(III)alamin + S-adenosyl-L-methionine = geneticin + cob(III)alamin + 5'-deoxyadenosine + L-methionine
Cross-references: MetaCyc RXN-23822; KEGG R11294
Comment: RHEA:77223 part of RHEA:77227
